hydropyrenol synthase
Rhea reaction RHEA:59232

Enzyme classification: EC 4.2.3.202, hydropyrenol synthase
Equation: (2E,6E,10E)-geranylgeranyl diphosphate + H2O = hydropyrenol + diphosphate
Left side:
- (2E,6E,10E)-geranylgeranyl diphosphate [2-trans,6-trans,10-trans-geranylgeranyl diphosphate(3−)]: CHEBI:58756; formula C20H33O7P2, charge -3; SMILES CC(C)=CCC/C(C)=C/CC/C(C)=C/CC/C(C)=C/COP(=O)([O-])OP(=O)([O-])[O-]
- H2O [water]: CHEBI:15377; formula H2O, charge 0; SMILES O
Right side:
- hydropyrenol: CHEBI:142542; formula C20H34O, charge 0; SMILES C[C@@H]1CC[C@@H]2[C@@H]3[C@H]1CC[C@]1(C)CCC[C@](C)(C[C@]2(C)O)[C@@H]31
- diphosphate [diphosphate(3−)]: CHEBI:33019; formula HO7P2, charge -3; SMILES O=P([O-])([O-])OP(=O)([O-])O
Reaction SMILES (left to right): CC(C)=CCC/C(C)=C/CC/C(C)=C/CC/C(C)=C/COP(=O)([O-])OP(=O)([O-])[O-].[H]O[H]>>[H][C@]12CC[C@@H](C)[C@]3([H])CC[C@]4(C)CCC[C@](C)(C[C@]1(C)O)[C@@]4([H])[C@]23[H].O=P([O-])([O-])OP(=O)([O-])O
Status: approved, chemically balanced.
Cross-references: MetaCyc RXN-20047; KEGG R12364

Enzymes curated in Swiss-Prot (1 proteins, 1 organisms):
- Streptomyces clavuligerus: SCLAV_p0765, Hydropyrene synthase (D5SK09; physiological direction left-to-right; experimental; PMID:25605043, PMID:28696553)

Literature: PMID:28696553
